Causal activity model. Organism: Danio rerio.

1. voltage-gated calcium channel activity, enabled by calhm1a [PMID 35339491]

Gene products: calhm1a

Model: calcium channel activity enabled by calhm1a (D.rerio)